Organism: Pseudomonas aeruginosa PAO1
Location: Cytoplasmic Membrane
General function: transmembrane transport

Protein: conserved hypothetical protein (PA4925)